MNXR105206: Activation of Bile Acid, 3A, 7A-Dihydroxycoprostanic Acid

Reaction: (25R)-3alpha,7alpha-dihydroxy-5beta-cholestan-26-oyl-CoA (MNXM1104095) + diphosphate (MNXM11) + H(+) (MNXM1) + AMP (MNXM728294) = 3alpha,7alpha-dihydroxy-5beta-cholestan-26-oic acid (MNXM1107208) + ATP (MNXM3) + CoA (MNXM727276)
Mass and charge balanced.
Compounds:
- (25R)-3alpha,7alpha-dihydroxy-5beta-cholestan-26-oyl-CoA (MNXM1104095; chebi:58752), C48H76N7O19P3S, charge -4, SMILES C[C@H](CCC[C@@H](C)[C@H]1CC[C@H]2[C@@H]3[C@H](O)C[C@@H]4C[C@H](O)CC[C@]4(C)[C@H]3CC[C@]12C)C(=O)SCCNC(=O)CCNC(=O)[C@H](O)C(C)(C)COP(=O)([O-])OP(=O)([O-])OC[C@H]1O[C@@H](N2C=NC3=C2N=CN=C3N)[C@H](O)[C@@H]1OP(=O)([O-])[O-]
- diphosphate (MNXM11; chebi:33019), HO7P2, charge -3, SMILES [H]OP(=O)([O-])OP(=O)([O-])[O-]
- H(+) (MNXM1; mnx:PROTON), H, charge 1, SMILES [H+]
- AMP (MNXM728294; chebi:456215), C10H12N5O7P, charge -2, SMILES NC1=NC=NC2=C1N=CN2[C@@H]1O[C@H](COP(=O)([O-])[O-])[C@@H](O)[C@H]1O
- 3alpha,7alpha-dihydroxy-5beta-cholestan-26-oic acid (MNXM1107208; chebi:16577), C27H46O4, charge 0, SMILES CC(CCC[C@@H](C)[C@H]1CC[C@H]2[C@@H]3[C@H](O)C[C@@H]4C[C@H](O)CC[C@]4(C)[C@H]3CC[C@]12C)C(=O)O
- ATP (MNXM3; chebi:30616), C10H12N5O13P3, charge -4, SMILES NC1=NC=NC2=C1N=CN2[C@@H]1O[C@H](COP(=O)([O-])OP(=O)([O-])OP(=O)([O-])[O-])[C@@H](O)[C@H]1O
- CoA (MNXM727276; chebi:57287), C21H32N7O16P3S, charge -4, SMILES CC(C)(COP(=O)([O-])OP(=O)([O-])OC[C@H]1O[C@@H](N2C=NC3=C2N=CN=C3N)[C@H](O)[C@@H]1OP(=O)([O-])[O-])[C@@H](O)C(=O)NCCC(=O)NCCS
EC numbers: 6.2.1.7 (cholate--CoA ligase)

The same reaction in each source database:
- BiGG DCHOLESTANCOAc (Activation of Bile Acid, 3A, 7A-Dihydroxycoprostanic Acid): AMP C10H12N5O7P + Diphosphate + 3alpha,7alpha-Dihydroxy-5beta-cholestanoyl-CoA = ATP C10H12N5O13P3 + Coenzyme A + 3alpha,7alpha-Dihydroxy-5beta-cholestanate
- BiGG VLCS2p (Very-long-chain-fatty-acid-CoA ligase): AMP C10H12N5O7P + Diphosphate + 3alpha,7alpha-Dihydroxy-5beta-cholestanoyl-CoA = ATP C10H12N5O13P3 + Coenzyme A + 3alpha,7alpha-Dihydroxy-5beta-cholestanate
- BiGG VLCS2r (Very-long-chain-fatty-acid-CoA ligase): AMP C10H12N5O7P + 3alpha,7alpha-Dihydroxy-5beta-cholestanoyl-CoA + Diphosphate = Coenzyme A + ATP C10H12N5O13P3 + 3alpha,7alpha-Dihydroxy-5beta-cholestanate
